MNXR113172: ATP:(KDO)-lipid IVA 3-deoxy-alpha-D-manno-oct-2-ulopyranose 4-phosphotransferase

Reaction: alpha-Kdo-(2->6)-lipid IVA (E. coli) + ATP = H(+) + ADP + 4-O-phospho-alpha-Kdo-(2->6)-lipid IVA (E. coli)
Mass and charge balanced.
Compounds:
- alpha-Kdo-(2->6)-lipid IVA (E. coli) (MNXM1101307; chebi:60364), C76H137N2O30P2, charge -5, SMILES CCCCCCCCCCC[C@@H](O)CC(=O)N[C@H]1[C@H](OC[C@H]2O[C@H](OP(=O)([O-])[O-])[C@H](NC(=O)C[C@H](O)CCCCCCCCCCC)[C@@H](OC(=O)C[C@H](O)CCCCCCCCCCC)[C@@H]2O)O[C@H](CO[C@]2(C(=O)[O-])C[C@@H](O)[C@@H](O)[C@@H]([C@H](O)CO)O2)[C@@H](OP(=O)([O-])[O-])[C@@H]1OC(=O)C[C@H](O)CCCCCCCCCCC
- ATP (MNXM3; chebi:30616), C10H12N5O13P3, charge -4, SMILES NC1=NC=NC2=C1N=CN2[C@@H]1O[C@H](COP(=O)([O-])OP(=O)([O-])OP(=O)([O-])[O-])[C@@H](O)[C@H]1O
- H(+) (MNXM1; mnx:PROTON), H, charge 1, SMILES [H+]
- ADP (MNXM40333; chebi:456216), C10H12N5O10P2, charge -3, SMILES NC1=NC=NC2=C1N=CN2[C@@H]1O[C@H](COP(=O)([O-])OP(=O)([O-])[O-])[C@@H](O)[C@H]1O
- 4-O-phospho-alpha-Kdo-(2->6)-lipid IVA (E. coli) (MNXM5005; chebi:61589), C76H136N2O33P3, charge -7, SMILES CCCCCCCCCCC[C@@H](O)CC(=O)N[C@H]1[C@H](OC[C@H]2O[C@H](OP(=O)([O-])[O-])[C@H](NC(=O)C[C@H](O)CCCCCCCCCCC)[C@@H](OC(=O)C[C@H](O)CCCCCCCCCCC)[C@@H]2O)O[C@H](CO[C@]2(C(=O)[O-])C[C@@H](OP(=O)([O-])[O-])[C@@H](O)[C@@H]([C@H](O)CO)O2)[C@@H](OP(=O)([O-])[O-])[C@@H]1OC(=O)C[C@H](O)CCCCCCCCCCC
EC numbers: 2.7.1.166 (3-deoxy-D-manno-octulosonic acid kinase)

The same reaction in each source database:
- KEGG R09767 (ATP:(KDO)-lipid IVA 3-deoxy-alpha-D-manno-oct-2-ulopyranose 4-phosphotransferase): 3-Deoxy-D-manno-octulosonyl-lipid IV(A) + ATP <=> 4-O-Phospho-alpha-Kdo-(2->6)-lipid IVA + ADP
- MetaCyc RXN-11328: alpha-Kdo-(2->6)-lipid IVA (E. coli) + ATP => H+ + 4-O-phospho-alpha-Kdo-(2->6)-lipid IVA (E. coli) + ADP
- Rhea 28506: alpha-Kdo-(2->6)-lipid IVA (E. coli) + ATP = 4-O-phospho-alpha-Kdo-(2->6)-lipid IVA (E. coli) + ADP + H(+)
- ModelSEED rxn16609 (ATP:(KDO)-lipid IVA 3-deoxy-alpha-D-manno-oct-2-ulopyranose 4-phosphotransferase; 3-deoxy-D-manno-octulosonic acid kinase; Kdo kinase; R09767; kdkA (gene name)): ATP + KDO-lipid IV(A) = ADP + H+ + 4-O-Phospho-alpha-Kdo-(2->6)-lipid IVA
- ModelSEED rxn21639 (ATP:(KDO)-lipid IVA 3-deoxy-alpha-D-manno-oct-2-ulopyranose 4-phosphotransferase; 3-deoxy-D-manno-octulosonic acid kinase; Kdo kinase; RXN-11328.e; kdkA (gene name)): ATP + KDO-lipid IV(A) = ADP + H+ + 4-O-Phospho-alpha-Kdo-(2->6)-lipid IVA
